Muscarinic Agonists
Homo sapiens, Comparative Toxicogenomics Database, MeSH D018721

Interactions in context:
- CYP2C8 protein affects the metabolism of Muscarinic Agonists (PMID 16041192)
- CYP2D6 protein affects the metabolism of Muscarinic Agonists (PMID 16041192)
